Confronting the scientific obstacles to global control of tuberculosis
Confronting the scientific obstacles to global control of tuberculosis. Douglas B. Young, et al. J Clin Invest. 2008 Apr 1;118(4):1255-1265. PMC2276805, F2

Evidence from experimental models, from rare human genetic conditions, and from HIV-associated TB demonstrate that the Th1-mediated IL-12–IFN-γ axis is essential for prevention of progressive disease. Priming this response provides the major focus for the vaccine candidates currently being assessed in clinical trials. A broader view of the immune response suggests multiple alternative strategies that may influence the outcome of infection, including delivery of IFN-γ by alternative lymphocyte subsets, release of bacteria by cytolysis of poorly microbicidal cells, and activation of IFN-γ–independent pathways of mycobacterial killing. It is probable that all of these activities are subject to regulatory control mechanisms in vivo, and successful vaccination may ultimately depend on establishing or resetting multicellular immune networks rather than overactivation of a single pathway.
